Pathway figure: Node activation of Growth Hormone Signaling Pathway for gastric cancer sample GC.11_S19_R1_001 from
Paper: Algorithmic Annotation of Functional Roles for Components of 3,044 Human Molecular Pathways. Maxim Sorokin, et al. Front Genet. 2021;12:617059. PMC7900570, F2
Text mining of the figure suggests these Homo sapiens genes: PTPN6, GHR, JAK2, IRS1, IGF1R, STAT1, ELK1, SRF, PDK1, IGF2, IGF1

Caption: Node activation of Growth Hormone Signaling Pathway for gastric cancer sample GC.11_S19_R1_001 from . Node activation is a sum of logarithmic case-to-norm ratio (CNR) for all genes in the node. CNR is ratio of expression levels in tumor sample and averaged normal sample. The RNA sequencing tumor profile (gastric cancer) was obtained from . The RNA sequencing profiles of normal gastric tissue were obtained from Oncobox Atlas of Normal Tissue Expression (ANTE) data (). Different edge colors indicate edge attribute: green is for “activation,” red is for “inhibition.” Structure of the Growth Hormone Signaling Pathway is derived from Qiagen Pathway Central.
